Molybdopterin biosynthesis in Drosophila pseudoobscura pseudoobscura (Fruit fly)

Class: Cofactor biosynthesis

Member: Adenylyltransferase and sulfurtransferase MOCS3-2, gene GA12041, UniProt Q29PG5, EC 2.7.7.80, 2.8.1.11
  [molybdopterin-synthase sulfur-carrier protein]-C-terminal Gly-Gly + ATP + H(+) = [molybdopterin-synthase sulfur-carrier protein]-C-terminal Gly-Gly-AMP + diphosphate [RHEA:43616]
  [molybdopterin-synthase sulfur-carrier protein]-C-terminal Gly-Gly-AMP + S-sulfanyl-L-cysteinyl-[cysteine desulfurase] + AH2 = [molybdopterin-synthase sulfur-carrier protein]-C-terminal-Gly-aminoethanethioate + L-cysteinyl-[cysteine desulfurase] + A + AMP + 2 H(+) [RHEA:48612]
  Cofactors: Zn(2+)
  Location: Cytoplasm
  Evidence for the pathway: by sequence model
Member: Adenylyltransferase and sulfurtransferase MOCS3-1, gene GA24966, UniProt B5DS72, EC 2.7.7.80, 2.8.1.11
  [molybdopterin-synthase sulfur-carrier protein]-C-terminal Gly-Gly + ATP + H(+) = [molybdopterin-synthase sulfur-carrier protein]-C-terminal Gly-Gly-AMP + diphosphate [RHEA:43616]
  [molybdopterin-synthase sulfur-carrier protein]-C-terminal Gly-Gly-AMP + S-sulfanyl-L-cysteinyl-[cysteine desulfurase] + AH2 = [molybdopterin-synthase sulfur-carrier protein]-C-terminal-Gly-aminoethanethioate + L-cysteinyl-[cysteine desulfurase] + A + AMP + 2 H(+) [RHEA:48612]
  Cofactors: Zn(2+)
  Location: Cytoplasm
  Evidence for the pathway: by sequence model
Member: Molybdopterin synthase catalytic subunit, gene Mocs2B, UniProt Q297G3, EC 2.8.1.12
  2 [molybdopterin-synthase sulfur-carrier protein]-C-terminal-Gly-aminoethanethioate + cyclic pyranopterin phosphate + H2O = molybdopterin + 2 [molybdopterin-synthase sulfur-carrier protein]-C-terminal Gly-Gly + 2 H(+) [RHEA:26333]
  Location: Cytoplasm
  Evidence for the pathway: by sequence model
Member: Molybdenum cofactor sulfurase, gene mal, UniProt Q29GM0, EC 2.8.1.9
  Mo-molybdopterin + L-cysteine + AH2 = thio-Mo-molybdopterin + L-alanine + A + H2O [RHEA:42636]
  Cofactors: pyridoxal 5'-phosphate
  Function: Sulfurates the molybdenum cofactor. Sulfation of molybdenum is essential for xanthine dehydrogenase (XDH) and aldehyde oxidase (ADO) enzymes in which molybdenum cofactor is liganded by 1 oxygen and 1 sulfur atom in active form.
  Evidence for the pathway: by similarity
